MNXR135589: reaction in the MetaNetX namespace

Reaction: gamma-carotene (MNXM1048) + H2 (MNXM1108018) = 1',2'-Dihydro-gamma-carotene (MNXM9515)
Mass and charge balanced.

The same reaction in each source database:
- ModelSEED rxn07371: gamma-Carotene + H2 = 1',2'-Dihydro-gamma-carotene
